Organism: Arabidopsis thaliana
Source: PlantGSEA

Genes (204):
ACL5, ACR4, ADF8, AGAL2, AGL15, AGP14, ALMT1, ARF19, ASD1, AT-HSFA5, AT1G03620, AT1G04030, AT1G05070, AT1G06120, AT1G13930, AT1G14240, AT1G21560, AT1G23000, AT1G23160, AT1G23460, AT1G25550, AT1G26680, AT1G27150, AT1G29090, AT1G29660,
AT1G30070, AT1G45180, AT1G47410, AT1G47540, AT1G53860, AT1G56090, AT1G60010, AT1G62480, AT1G65570, AT1G65810, AT1G68670, AT1G70500, AT1G72850, AT1G75190, AT1G78110, AT2G03470, AT2G16270, AT2G18360, AT2G23700, AT2G23960, AT2G32430, AT2G40480, AT2G43590, AT2G46690, AT3G04320,
AT3G09730, AT3G09980, AT3G10880, AT3G18960, AT3G21680, AT3G25790, AT3G45090, AT3G48210, AT3G54190, AT3G56230, AT4G01280, AT4G02160, AT4G02170, AT4G02210, AT4G02800, AT4G14200, AT4G17010, AT4G17350, AT4G17720, AT4G18340, AT4G20230, AT4G21650, AT4G21820, AT4G27590, AT4G28400,
AT4G29270, AT4G29690, AT4G30090, AT4G31100, AT4G31320, AT4G35070, AT4G36700, AT4G37110, AT5G01260, AT5G01610, AT5G02370, AT5G02540, AT5G03510, AT5G19340, AT5G22430, AT5G24490, AT5G25210, AT5G25580, AT5G27390, AT5G27410, AT5G38700, AT5G39730, AT5G40020, AT5G40270, AT5G46020,
AT5G46910, AT5G47920, AT5G48460, AT5G48560, AT5G48800, AT5G49400, AT5G49870, AT5G50130, AT5G50180, AT5G51520, AT5G54850, AT5G60760, AT5G64160, AT5G65910, ATS, BGLU25, BGLU34, BHLH32, BIM2, bZIP, bZIP16, CDT1A, CEL3, CHX23, CIB5,
CIPK21, CIPK25, CML11, COBL5, CP1, CRA1, CRU3, CYCD1;1, CYCD3;1, CYP71B14, CYS2, DAG2, DI19, DMP2, DUF9, EB1C, EHD2, EMB2775, EXPA2, G6PD1, GLP7, GSTT3, GSTU2, GSTU25, GT-1,
GYRB3, HON4, HSP17.6A, IAA16, IAA20, IAA30, IQD3, J8, MCM2, MLO4, MLP-300B, MLP28, MLP34, MYB4, MYB62, MYB88, NAC070, NAC076, NAC094, NAC105, NLA, PFK4, PID2, PIN1AT, PIP2;5,
PLE, RABA6a, RIP4, ROPGAP3, RPN5B, RVE2, SAC51, SGF29b, SNRK2.1, SNRK2.5, SPX1, SYN2, TAR2, TED6, TGA1, TLP7, TRM17, TRM24, UGE1, USPL1, VLN1, VND1, VPS2.2, WDL1, WRKY18,
XCP1, XCP2, XTH11, XTH9

Expressed Genes  by AGL15 defined as a two-fold change and P<0.01 for at least one comparison (agl15 agl18/Col or Col/35S:AGL15) and a consistent or no change for the other comparison (Dataset 3 PubmedID:19767455)

Set: ZHENG_AGL15_AGL15-AGL18/COL-OR-COL/35S-AGL15_DIFF
AGAMOUS-Like15 (AGL15) is a MADS domain transcriptional regulator that promotes somatic embryogenesis by binding DNA and regulating gene expression. Chromatin immunoprecipitation (ChIP) analysis previously identified DNA fragments with which AGL15 associates in vivo, and a low-throughput approach revealed a role for AGL15 in gibberellic acid catabolism that is relevant to embryogenesis. However, higher throughput methods are needed to identify targets of AGL15. Here, we mapped AGL15 in vivo binding sites using a ChIP-chip approach and the Affymetrix tiling arrays for Arabidopsis thaliana and found that 2000 sites represented in three biological replicates of the experiment are annotated to nearby genes. These results were combined with high-throughput measurement of gene expression in response to AGL15 accumulation to discriminate responsive direct targets from those further downstream in the network. LEAFY COTYLEDON2, FUSCA3, and ABA INSENSITIVE3, which encode B3 domain transcription factors that are key regulators of embryogenesis, were identified and verified as direct target genes of AGL15. Genes identified as targets of the B3 genes are also targets of AGL15, and we found that INDOLEACETIC ACID-INDUCED PROTEIN30 is involved in promotion of somatic embryo development. The Data presented here and elsewhere suggest that much cross-regulation occurs in gene regulatory networks underpinning embryogenesis
Authors: Liming Lai and Xijin Ge
Collection: Literature
